UMP biosynthesis via de novo pathway in Trypanosoma cruzi (strain CL Brener)

Class: Pyrimidine metabolism

Member: Dihydroorotate dehydrogenase (fumarate), gene pyr4, UniProt Q4D3W2, EC 1.3.98.1
  (S)-dihydroorotate + fumarate = orotate + succinate [RHEA:30059]
  Cofactors: FMN
  Location: Cytoplasm
